Enzyme: EIF2AK4 (eukaryotic translation initiation factor 2 alpha kinase 4)
Species: Homo sapiens
Database: iPTMnet

Substrates (phosphorylation sites) (3):
- EIF2AK4 (eukaryotic translation initiation factor 2 alpha kinase 4): T899 (neXtProt); T904 (neXtProt); PMID 21849502, 9528799
- EIF2S1 (eukaryotic translation initiation factor 2 subunit alpha): S52 (neXtProt); S52 (SIGNOR); PMID 10504407, 15355306, 15684420, 32513922
- MARS1 (methionyl-tRNA synthetase 1): S662 (SIGNOR); PMID 22106287
